Trehalose degradation in Thermoplasma acidophilum (strain ATCC 25905 / DSM 1728 / JCM 9062 / NBRC 15155 / AMRC-C165)

Class: Glycan degradation

Sub-pathway: D-glucose from alpha,alpha-trehalose
Step 1 of 1: Trehalase, gene Ta0286, UniProt Q9HLE2, EC 3.2.1.28
  alpha,alpha-trehalose + H2O = alpha-D-glucose + beta-D-glucose [RHEA:32675] PMID:25979886
  Regulation: Inhibited by validamycin A.
  Evidence for the pathway: curator inference
